EGF receptor (ErbB1) signaling pathway
Signed pathway graph from NCI-PID. Organism: Homo sapiens.
Genes (21): EGF, EGFR, GAB1, GNAI1, GNAI3, GRB2, GSN, PAK1, PIP5K1C, PLCG1, PTK2, PTPN1, PTPN11, PTPN6, RASA1, SHC1, SOS1, SRC, STAT1, STAT3, TLN1

GTP activates or gives rise to (+) GDP; RAS family/GTP
PI-4-5-P2 activates or gives rise to (+) DAG; IP3
DAG is released or formed from Gelsolin/PI-4-5-P2
p66 SHC is released or formed from EGFR/EGFR/EGF/EGF/p66 SHC
EGFR/EGFR/EGF/EGF/JAK1-JAK2 is a complex of JAK1-JAK2, EGFR/EGFR/EGF/EGF
EGFR/EGFR/EGF/EGF/JAK1-JAK2 activates or gives rise to (+) STAT3; STAT1
EGFR/EGFR/EGF/EGF/PLCgamma1 is a complex of PLCG1, EGFR/EGFR/EGF/EGF
EGFR/EGFR/EGF/EGF/PLCgamma1 activates or gives rise to (+) IP3
IP3 is released or formed from Gelsolin/PI-4-5-P2
GSN is released or formed from EGFR/EGFR/EGF/EGF/PLCgamma1, Gelsolin/PI-4-5-P2
GSN promotes (+) cell migration (process)
EGFR/EGFR/EGF/EGF/p66 SHC is a complex of p66 SHC, EGFR/EGFR/EGF/EGF
GDP activates or gives rise to (+) phosphate; RAS family/GDP
EGFR/EGFR/EGF/EGF/FAK is a complex of FAK, EGFR/EGFR/EGF/EGF
EGFR/EGFR/EGF/EGF/FAK promotes (+) cell migration (process)
EGFR/EGFR/EGF/EGF/GNAI1/GNAI3/GAB1/RasGAP is a complex of RASA1, EGFR/EGFR/EGF/EGF/GNAI1/GNAI3/GAB1
EGFR/EGFR/EGF/EGF/GNAI1/GNAI3/GAB1/RasGAP activates or gives rise to (+) RAS family/GDP
EGFR/EGFR/EGF/EGF/GRB2 is a complex of GRB2, EGFR/EGFR/EGF/EGF
EGFR/EGFR/EGF/EGF/GRB2/GAB1 is a complex of RASA1, EGFR/EGFR/EGF/EGF/GRB2/GAB1, GAB1, EGFR/EGFR/EGF/EGF/GRB2
EGFR/EGFR/EGF/EGF/GRB2/GAB1 activates or gives rise to (+) PI3K Class IA family; SHP2; EGFR/EGFR/EGF/EGF/GRB2/GAB1
EGFR/EGFR/EGF/EGF/GRB2/GAB1/RasGAP is a complex of RASA1, EGFR/EGFR/EGF/EGF/GRB2/GAB1
EGFR/EGFR/EGF/EGF/GRB2/GAB1/RasGAP activates or gives rise to (+) RAS family/GDP
SHP2 activates or gives rise to (+) EGFR/EGFR/EGF/EGF; EGFR/EGFR/EGF/EGF/GNAI1/GNAI3/GAB1; EGFR/EGFR/EGF/EGF/GRB2/GAB1
EGFR/EGFR/EGF/EGF/GNAI1/GNAI3/GAB1 is a complex of RASA1, EGFR/EGFR/EGF/EGF/GNAI1/GNAI3/GAB1, GAB1, GNAI3, GNAI1, EGFR/EGFR/EGF/EGF
EGFR/EGFR/EGF/EGF/GNAI1/GNAI3/GAB1 activates or gives rise to (+) PI3K Class IA family; SHP2; EGFR/EGFR/EGF/EGF/GNAI1/GNAI3/GAB1
EGFR/EGFR/EGF/EGF/GRB2/N-WASP is a complex of GRB2/N-WASP, EGFR/EGFR/EGF/EGF
EGFR/EGFR/EGF/EGF/GRB2/N-WASP promotes (+) cortical actin cytoskeleton organization (process)
EGFR/EGFR/EGF/EGF/RasGAP is a complex of RASA1, EGFR/EGFR/EGF/EGF
EGFR/EGFR/EGF/EGF/RasGAP activates or gives rise to (+) RAS family/GDP
RAS family/GDP activates or gives rise to (+) GDP; RAS family/GTP
PIP5K1C/Talin is a complex of TLN1, PIP5K1C
PIP5K1C/Talin promotes (+) cell migration (process)
PTPN1 activates or gives rise to (+) EGFR/EGFR/EGF/EGF
PTPN6 activates or gives rise to (+) EGFR/EGFR/EGF/EGF
EGFR/EGFR/EGF/EGF is a complex of ERK1-2-active, EGFR/EGFR/EGF/EGF/GRB2/SOS1, RASA1, EGFR/EGFR/EGF/EGF, EGFR/EGFR/EGF/EGF/p66 SHC
EGFR/EGFR/EGF/EGF activates or gives rise to (+) SRC; PIP5K1C; PTPN1; EGFR/EGFR/EGF/EGF; PTPN6
EGFR/EGFR/EGF/EGF/NCK1-2/PAK1 is a complex of NCK1-2/PAK1, EGFR/EGFR/EGF/EGF
EGFR/EGFR/EGF/EGF/GRB2/PAK1 is a complex of GRB2/PAK1, EGFR/EGFR/EGF/EGF
EGFR/EGFR/EGF/EGF/GRB2/SOS1 is a complex of GRB2/SOS1, EGFR/EGFR/EGF/EGF
EGFR/EGFR/EGF/EGF/GRB2/SOS1 activates or gives rise to (+) RAS family/GTP
GRB2/SOS1 is a complex of EGFR/EGFR/EGF/EGF/GRB2/SOS1, EGFR/EGFR/EGF/EGF/p46 SHC/GRB2/SOS1, EGFR/EGFR/EGF/EGF/p52 SHC/GRB2/SOS1
EGFR/EGFR/EGF/EGF/p46 SHC/GRB2/SOS1 is a complex of GRB2/SOS1, EGFR/EGFR/EGF/EGF/p46 SHC
EGFR/EGFR/EGF/EGF/p46 SHC/GRB2/SOS1 activates or gives rise to (+) RAS family/GTP
EGFR/EGFR/EGF/EGF/p46 SHC is a complex of ERK1-2-active, EGFR/EGFR/EGF/EGF/p46 SHC/GRB2/SOS1, EGFR/EGFR/EGF/EGF/p52 SHC, EGFR/EGFR/EGF/EGF/p46 SHC, GRB2/SOS1, p66 SHC, SHC1, EGFR/EGFR/EGF/EGF
EGFR/EGFR/EGF/EGF/p52 SHC is a complex of ERK1-2-active, EGFR/EGFR/EGF/EGF/p52 SHC/GRB2/SOS1, EGFR/EGFR/EGF/EGF/p52 SHC, EGFR/EGFR/EGF/EGF/p46 SHC, GRB2/SOS1, p66 SHC, p52 SHC, EGFR/EGFR/EGF/EGF
EGFR/EGFR/EGF/EGF/p52 SHC/GRB2/SOS1 is a complex of GRB2/SOS1, EGFR/EGFR/EGF/EGF/p52 SHC
EGFR/EGFR/EGF/EGF/p52 SHC/GRB2/SOS1 activates or gives rise to (+) RAS family/GTP
RAS family/GTP activates or gives rise to (+) phosphate; RAS family/GDP
p66 SHC/GRB2/SOS1 is a complex of EGFR/EGFR/EGF/EGF/p52 SHC, EGFR/EGFR/EGF/EGF/p46 SHC, GRB2/SOS1, p66 SHC